1-eicosanol (cpd24932) in ModelSEED biochemistry

formula C20H42O, charge 0, mass 298.0; SMILES CCCCCCCCCCCCCCCCCCCCO; InChIKey BTFJIXJJCSYFAL-UHFFFAOYSA-N

Synonyms: 1-icosanol; arachic alcohol; arachidic alcohol; arachidyl alcohol; eicosan-1-ol; eicosanol; eicosyl alcohol; icosan-1-ol

MetaCyc CPD-7869; ChEBI 75627

Formed in:
- 2H-1-benzopyran-2-one, 6-(beta-D-glucopyranosyloxy)-7-hydroxy- <=> 1-eicosanol (rxn37833)
Consumed in:
- O2 + 1-eicosanol => H2O2 + eicosanal (rxn19102)
- NADP + 1-eicosanol <=> NADPH + H+ + eicosanal (rxn36103, EC 1.1.1.71)
- NAD + 1-eicosanol <=> NADH + H+ + eicosanal (rxn36104, EC 1.1.1.71)
- NADP + 1-eicosanol => NADPH + 11 H+ + Abietal (rxn36105, EC 1.1.1.71)
- NAD + 1-eicosanol => NADH + 11 H+ + Abietal (rxn36106, EC 1.1.1.71)
- NADP + 1-eicosanol => NADPH + 11 H+ + levopimaradienal (rxn36107, EC 1.1.1.71)
- NAD + 1-eicosanol => NADH + 11 H+ + levopimaradienal (rxn36108, EC 1.1.1.71)
- NADP + 1-eicosanol => NADPH + 11 H+ + neoabietadienal (rxn36109, EC 1.1.1.71)
- NAD + 1-eicosanol => NADH + 11 H+ + neoabietadienal (rxn36110, EC 1.1.1.71)
- NADP + 1-eicosanol => NADPH + 11 H+ + Palustradienal (rxn36111, EC 1.1.1.71)
- NAD + 1-eicosanol => NADH + 11 H+ + Palustradienal (rxn36112, EC 1.1.1.71)
- NADP + 1-eicosanol => NADPH + 13 H+ + dehydroabietadienal (rxn36113, EC 1.1.1.71)
- NAD + 1-eicosanol => NADH + 13 H+ + dehydroabietadienal (rxn36114, EC 1.1.1.71)
- NADP + 1-eicosanol => NADPH + 11 H+ + Isopimaradienal (rxn36115, EC 1.1.1.71)
- NAD + 1-eicosanol => NADH + 11 H+ + Isopimaradienal (rxn36116, EC 1.1.1.71)
- Oleoyl-CoA + 1-eicosanol <=> CoA + 1-O-eicosanyl (9Z)-octadecenoate (rxn50784)
- Palmitoyl-CoA + 1-eicosanol <=> CoA + eicosanyl hexadecanoate (rxn51857)